Chlorophyll b (cpd03149) in ModelSEED biochemistry

formula C55H70MgN4O6, charge 0, mass 905.0; SMILES C=CC1:C(C):C2:C:C3:[N]4->[Mg]56[N]:2:C:1:C:C1:C(C=O):C(CC):C(:C:C2:C(C):C7:C(:C(:C:4[C@@H](CCC(=O)OC/C=C(\C)CCC[C@H](C)CCC[C@H](C)CCCC(C)C)[C@@H]3C)[C@@H](C(=O)OC)C7=O):[N]:25):[N]:1~6; InChIKey MSLKMRUEVOYOOZ-IOBBVUIDSA-O

KEGG C05307; MetaCyc CHLOROPHYLL-B; BiGG chlb

Formed in:
- Chlorophyll a <=> Chlorophyll b (rxn15752)
- H+ + Phytyl diphosphate + Chlorophyllide b <=> PPi + Chlorophyll b (rxn15937, EC 2.5.1.-, 2.5.1.62)
- NAD + 7(1)-Hydroxychlorophyll a <=> NADH + H+ + Chlorophyll b (rxn15939, EC 1.1.1.294)
- NADP + 7(1)-Hydroxychlorophyll a <=> NADPH + H+ + Chlorophyll b (rxn15940, EC 1.1.1.294)
- 7(1)-Hydroxychlorophyll a + NAD-P-OR-NOP <=> H+ + Chlorophyll b + NADH-P-OR-NOP (rxn24369, EC 1.1.1.294)
- O2 + Chlorophyll a => H2O + H+ + Chlorophyll b (rxn28813)
- 3 NADPH + 3 H+ + geranylgeranyl-Chlorophyllide b <=> 3 NADP + Chlorophyll b (rxn35395)
Consumed in:
- H2O + Chlorophyll b <=> H+ + Phytol + Chlorophyllide b (rxn15938, EC 3.1.1.14)
- NADP + Chlorophyll b <=> NADPH + O2 + 7(1)-Hydroxychlorophyll a (rxn30917)
- NADH + H+ + Chlorophyll b <=> NAD + 7-hydroxy-chlorophyll a (rxn32208)
- NADPH + H+ + Chlorophyll b <=> NADP + 7-hydroxy-chlorophyll a (rxn32496)